Organism: Sulfurimonas denitrificans (strain ATCC 33889 / DSM 1251) (Thiomicrospira denitrificans (strain ATCC 33889 / DSM 1251))

Member: Lipoprotein signal peptidase, gene lspA (Suden_2038), UniProt Q30NW9, EC 3.4.23.36
  Release of signal peptides from bacterial membrane prolipoproteins. Hydrolyzes -Xaa-Yaa-Zaa-|-(S,diacylglyceryl)Cys-, in which Xaa is hydrophobic (preferably Leu), and Yaa (Ala or Ser) and Zaa (Gly or Ala) have small, neutral side chains.
  Location: Cell inner membrane; Multi-pass membrane protein
  Evidence for the pathway: by sequence model

Pathway: lipoprotein biosynthesis (signal peptide cleavage) (protein modification) in Sulfurimonas denitrificans (strain ATCC 33889 / DSM 1251) (Thiomicrospira denitrificans (strain ATCC 33889 / DSM 1251)).
